Rnf32 (MGI:MGI:1861747)
Organism: Mus musculus
Type: Gene Ontology causal activity model

Annotated activities:
- Rnf32 has no recorded molecular function [no data found: GO_REF:0000015]
- Rnf32 has no recorded biological process [no data found: GO_REF:0000015]
Other statements:
- Rnf32 (located in aggresome) [sequence orthology: PMID 11890671]